RTS3 (SGD:S000003393)
Organism: Saccharomyces cerevisiae S288C
Type: Gene Ontology causal activity model

Annotated activities:
- RTS3 has protein serine/threonine phosphatase inhibitor activity; occurs in nucleus; part of cellular response to nitrogen starvation; part of regulation of TORC1 signaling; primary input SIT4 [direct assay: PMID 41748572]
Other statements:
- RTS3 (located in cytoplasm) [direct assay: PMID 41748572]
- RTS3 (located in cytoplasm) [high throughput direct assay: PMID 14562095]
- RTS3 (located in nucleus) [high throughput direct assay: PMID 14562095]